Organism: Chlamydia muridarum (strain MoPn / Nigg)

Sub-pathway: 5-aminolevulinate from L-glutamyl-tRNA(Glu)
Step 1 of 2: Glutamyl-tRNA reductase, gene hemA (TC_0033), UniProt Q9PLR2, EC 1.2.1.70
  (S)-4-amino-5-oxopentanoate + tRNA(Glu) + NADP(+) = L-glutamyl-tRNA(Glu) + NADPH + H(+) [RHEA:12344]
  Function: Catalyzes the NADPH-dependent reduction of glutamyl-tRNA(Glu) to glutamate 1-semialdehyde (GSA).
  Evidence for the pathway: by sequence model
Step 2 of 2: Glutamate-1-semialdehyde 2,1-aminomutase, gene hemL (TC_0482), UniProt Q9PKI3, EC 5.4.3.8
  (S)-4-amino-5-oxopentanoate = 5-aminolevulinate [RHEA:14265]
  Cofactors: pyridoxal 5'-phosphate
  Location: Cytoplasm
  Evidence for the pathway: by sequence model

Sub-pathway: coproporphyrinogen-III from 5-aminolevulinate
Step 1 of 4: Delta-aminolevulinic acid dehydratase, gene hemB (TC_0001), UniProt Q9PLU4, EC 4.2.1.24
  2 5-aminolevulinate = porphobilinogen + 2 H2O + H(+) [RHEA:24064]
  Function: Catalyzes an early step in the biosynthesis of tetrapyrroles. Binds two molecules of 5-aminolevulinate per subunit, each at a distinct site, and catalyzes their condensation to form porphobilinogen (By similarity).
Step 2 of 4: Probable porphobilinogen deaminase, gene hemC (TC_0572), UniProt Q9PK95, EC 2.5.1.61
  4 porphobilinogen + H2O = hydroxymethylbilane + 4 NH4(+) [RHEA:13185]
Step 4 of 4: Uroporphyrinogen decarboxylase, gene hemE (TC_0123), UniProt Q9PLH7, EC 4.1.1.37
  uroporphyrinogen III + 4 H(+) = coproporphyrinogen III + 4 CO2 [RHEA:19865]
  Location: Cytoplasm
  Evidence for the pathway: by sequence model

Pathway: protoporphyrin-IX biosynthesis (porphyrin-containing compound metabolism) in Chlamydia muridarum (strain MoPn / Nigg).
